A drug

Properties
Formula: C14H16ClN3O4S2
Exact mass: 389.0271
Mol weight: 389.88

Efficacy
Antihypertensive, Diuretic

Class
Cardiovascular agent
DG03231  Antihypertensive
DG01749  Thiazide diuretic
DG01690  Sulfonamide diuretic
DG01749  Thiazide diuretic

Name of this drug: Cyclothiazide (JAN/USAN/INN)
KEGG drug D01256
Also called: Anhydron (TN)

Classification
Anatomical Therapeutic Chemical (ATC) classification > C CARDIOVASCULAR SYSTEM > C03 DIURETICS > C03A LOW-CEILING DIURETICS, THIAZIDES > C03AA Thiazides, plain > C03AA09 Cyclothiazide
Drug groups > Cardiovascular agent > DG03231  Antihypertensive > DG01749  Thiazide diuretic
Drug groups > Cardiovascular agent > DG01690  Sulfonamide diuretic > DG01749  Thiazide diuretic

Comment
Thiazides
Same as: C12685
ATC code: C03AA09

Cross-references
CAS: 2259-96-3
PubChem: 7848319
LigandBox: D01256
NIKKAJI: J3.702H
